MNXR150464: acyl-[acyl-carrier protein]:S-adenosyl-L-methionine acyltranserase (lactone-forming, methylthioadenosine-releasing)

Reaction: S-methyl-5'-thioadenosine (MNXM1101977) + an N-acyl-L-homoserine lactone (MNXM4056) + Acyl-carrier protein (MNXM740694) = S-adenosyl-L-methionine (MNXM1363767) + Acyl-[acyl-carrier protein] (MNXM729094)
Not balanced or not checked.
Compounds:
- S-methyl-5'-thioadenosine (MNXM1101977; chebi:17509), C11H15N5O3S, charge 0, SMILES CSC[C@H]1O[C@@H](N2C=NC3=C2N=CN=C3N)[C@H](O)[C@@H]1O
- an N-acyl-L-homoserine lactone (MNXM4056; chebi:55474), C5H6NO3*, charge 0, SMILES [*]C(=O)N[C@H]1CCOC1=O
- Acyl-carrier protein (MNXM740694; keggC:C00229), H4S*, charge 0, SMILES [H]S[*]([H])([H])[H]
- S-adenosyl-L-methionine (MNXM1363767; chebi:59789), C15H23N6O5S, charge 1, SMILES C[S+](CC[C@H]([NH3+])C(=O)[O-])C[C@H]1O[C@@H](N2C=NC3=C2N=CN=C3N)[C@H](O)[C@@H]1O
- Acyl-[acyl-carrier protein] (MNXM729094; keggC:C00173), C3H4OS*2, charge 0, SMILES [*]CCC(=O)S[*]
EC numbers: 2.3.1.184 (acyl-homoserine-lactone synthase)

The same reaction in each source database:
- KEGG R08940 (acyl-[acyl-carrier protein]:S-adenosyl-L-methionine acyltranserase (lactone-forming, methylthioadenosine-releasing)): Acyl-[acyl-carrier protein] + S-Adenosyl-L-methionine <=> Acyl-carrier protein + 5'-Methylthioadenosine + N-Acyl-L-homoserine lactone
